Ltb4r1 (MGI:MGI:1309472)
Organism: Mus musculus
Type: Gene Ontology causal activity model

Annotated activities:
- Ltb4r1 has leukotriene B4 receptor activity [direct assay: PMID 15866883]
- Ltb4r1 acts causally upstream of or within signal transduction [direct assay: PMID 15866883]